Relations of Homo sapiens RDH14 in Recon X, through Pathway Commons
These relations were computed from reaction records, so a cited paper may support only one of the underlying steps.

RDH14 catalyses a step that follows the step catalysed by BCO1 [PMID 1503811, 9705317, 10799297, 11245473, 11401432, 12036956 and 9 more]; ENPP1 [PMID 692402, 6778226]; ENTPD1 [PMID 692402, 6778226, 8955160, 9676430]; ENTPD2 [PMID 692402, 6778226, 8955160, 9676430]; ENTPD3 [PMID 692402, 6778226, 8955160, 9676430]; ENTPD5 [PMID 692402, 6778226, 8955160, 9676430]; ENTPD6 [PMID 692402, 6778226, 8955160, 9676430]; PNPLA4 [PMID 1503811, 12226107, 12372410, 12407145, 15258582, 15322982 and 1 more]; SLC29A2 [PMID 692402, 6778226, 12006583, 12838422].
RDH14 catalyses a step that precedes the step catalysed by LRAT [PMID 1503811, 12226107, 12372410, 12407145, 14596594, 15258582 and 2 more]; SLC29A2 [PMID 692402, 6778226, 12006583, 12838422].
RDH14 controls consumption of 11-cis-retinal [PMID 1503811, 12226107, 12372410, 15258582, 15322982]; 11-cis-retinol [PMID 1503811, 12226107, 12372410, 15258582, 15322982]; 5-O-phosphonato-alpha-D-ribofuranosyl diphosphate(5-) [PMID 692402, 6778226]; adenine [PMID 692402, 6778226]; adenosine 5'-monophosphate [PMID 692402, 6778226]; all-trans-retinol [PMID 1503811, 12226107, 12372410, 12435598, 15258582, 15322982]; retinal [PMID 1503811, 12226107, 12372410, 12407145, 12435598, 15258582 and 1 more]; retinol [PMID 1503811, 12226107, 12372410, 12407145, 15258582, 15322982].
RDH14 controls production of 11-cis-retinal [PMID 1503811, 12226107, 12372410, 15258582, 15322982]; 11-cis-retinol [PMID 1503811, 12226107, 12372410, 15258582, 15322982]; 5-O-phosphonato-alpha-D-ribofuranosyl diphosphate(5-) [PMID 692402, 6778226]; adenine [PMID 692402, 6778226]; adenosine 5'-monophosphate [PMID 692402, 6778226]; all-trans-retinol [PMID 1503811, 9705317, 11245473, 12036956, 12226107, 12372410 and 6 more]; retinal [PMID 1503811, 12226107, 12372410, 12407145, 12435598, 15258582 and 1 more]; retinol [PMID 1503811, 12226107, 12372410, 12407145, 15258582, 15322982].